Organism: Bos taurus
Type: enzyme
General function: Involved in ATP binding

Associated metabolites:
Potassium

Protein: Potassium inwardly-rectifying channel, subfamily J, member 11 (gene KCNJ11, UniProt A2VDS4, BMDBP02611)